# ModR regulon

Organism: Roseiflexus castenholzii DSM 13941
Source: RegPrecise 3
Regulator type: Transcription factor
Regulation mode: repressor
Size: 1 genes in 1 operons
Method: comparative genomics reconstruction; positions are relative to the first gene's start codon

Regulated operons:
- modR. Site: TATATTTATTTTTTGAATAGT at -27 (score 5.3). Genes: modR (Rcas_2179): Predicted transcriptional regulator of molybdate homeostasis, PadR-like family.

Biological process: Molybdenum homeostasis
Effector: Molybdate
Regulator family: PadR
Regulator locus tag: Rcas_2179
Regulog: ModR - Chloroflexia
